Fabrication and the proposed mechanism of G‐LNP@S‐D to restore phagocytic function and enhance antigen presentation for lymphatic metastasis eradication
CD169+ Macrophage‐Targeted Immunomodulator to Restore Phagocytic Function and Enhance Antigen Presentation for Lymphatic Metastasis Eradication. Xiayun Chen, et al. Adv Sci (Weinh). 2026 Jan;13(6). PMC12866800, S1

Fabrication and the proposed mechanism of G‐LNP@S‐D to restore phagocytic function and enhance antigen presentation for lymphatic metastasis eradication. A) Schematic illustration of the ganglioside 1 (GM1)‐functionalized liposomal formulation (G‐LNP@S‐D) co‐encapsulating the SHP2 inhibitor (SHP099) and STING agonist (DMXAA). B) Proposed immune activation mechanism of G‐LNP@S‐D for eradicating lymphatic metastasis. Upon subcutaneous administration, G‐LNP@S‐D sequentially targets CD169+ macrophages within metastatic lymph nodes (LNs). SHP099‐mediated SHP2 inhibition restores the phagocytic capacity of CD169+ macrophages, while DMXAA activates the STING pathway, enhancing antigen presentation. This dual modulation reactivates CD169+ macrophage function and promotes cytotoxic T cell activation, driving a synergistic immune response that effectively eliminates lymphatic metastases

Candidate Homo sapiens genes, from OCR of the figure and alias matching: GNAS, SIGLEC1, STING1, CD86, CD80, PTPN11, CXCL9, CXCL10, CD4, CD8A, CD8B
